Cohesin Complex (Cohesin Complex [nucleoplasm])
Signalling relations curated in SPIKE. Organism: Homo sapiens.
Generated from Reactome Cohesin_Complex__nucleoplasm_1. Matched to Reactome Cohesin Complex with a phosphorylated SA2 Subunit [nucleoplasm]. Matched to Reactome Cohesin Complex with Phosphorylated SA2 and Scc1 Subunits [nucleoplasm]

- Complex with members: STAG2, REC8, STAG1, RAD21, SMC3, SMC1A